Biosynthesis of rhodochelin in Rhodococcus jostii RHA1

Organism: Rhodococcus jostii RHA1 (NCBI taxon 101510)
Biosynthetic class: NRPS, Type I
Locus: CP000431.1, positions 2443456-2455531
Annotation: completeness unknown, quality questionable.

Compounds
- rhodochelin: C23H33N5O12, 571.2126 Da; SMILES CC(OC(=O)[C@@H](N)CCCN(O)C=O)[C@H](NC(=O)C1=C(O)C(O)=CC=C1)C(=O)N[C@@H](CCCN(O)C=O)C(O)=O; bioactivity: siderophore; database ids npatlas:NPA08134

Assembly line
Modules named Unk have no recorded position, so they may be out of order or listed twice.
Module Unk01 on RHA1_ro02319 (NRPS type1): adenylation selecting threonine
Module Unk02 on RHA1_ro02319 (NRPS type1): adenylation selecting ornithine

Genes, in cluster order
- RHA1_ro02318 (ABG94124.1): isochorismatase. predicted role: biosynthetic, additional; EC 3.3.2.1
- RHA1_ro02319 (ABG94125.1): non-ribosomal peptide synthetase. predicted role: biosynthetic; domain order Condensation_Starter - AMP-binding - PCP - Condensation_LCL - AMP-binding - PCP - Thioesterase; EC 5.1.1.13
- RHA1_ro02320 (ABG94126.1): ABC Fe(3+) transporter, substrate binding component. predicted role: transport
- RHA1_ro02321 (ABG94127.1): transporter, MFS superfamily protein. predicted role: transport
- RHA1_ro02322 (ABG94128.1): probable isochorismatase. predicted role: biosynthetic, additional; domain order PP-binding
- RHA1_ro02323 (ABG94129.1): conserved hypothetical protein

References: PMID 21381663